MNXR199564: steroid 22S-hydroxylase

Reaction: a C28-steroid (MNXM1376288) + a reduced flavin (MNXM728238) + O2 (MNXM735438) = a (22S)-22-hydroxy C28-steroid (MNXM1376289) + an oxidized flavin (MNXM729100) + H2O (WATER)
Not balanced or not checked.
EC numbers: 1.14.14.178 (steroid 22S-hydroxylase)

The same reaction in each source database:
- MetaCyc RXN-22825: a C28 steroid + dioxygen + a reduced [NADPH-hemoprotein reductase] => a (22S)-22-hydroxy-C28-steroid + H2O + an oxidized [NADPH-hemoprotein reductase]
